Automatic matches of the figure's words to Homo sapiens gene names (unchecked): TLR9, MYD88, IRAK4, TRAF6, TLR8, TLR3, TLR7, IRF7, TBK1, TRAF3, IRF3, TLR4, TLR2, TLR1, RAC1

Caption: TLR signaling pathway cross-talks and immune deficiencies.
Paper: Comprehensive analysis of pathways in Coronavirus 2019 (COVID-19) using an unsupervised machine learning method. Golnaz Taheri, et al. Appl Soft Comput. 2022 Aug 17 ;128:109510-109510. PMC9384336, F5
Pathway figure: Comprehensive analysis of pathways in Coronavirus 2019 (COVID-19) using an unsupervised machine learning method
